Mir126b Ywhaz PMID:29118970
GO-CAM causal activity model. Organism: Mus musculus.

Steps, upstream to downstream:
1. activity of Ywhaz [mutant phenotype: PMID 29118970]
   part of: respiratory system process [PMID 29118970]

2. activity of Ywhaz [mutant phenotype: PMID 29118970]
   part of: lung development [PMID 29118970]

3. activity of Ywhaz [mutant phenotype: PMID 29118970]
   part of: angiogenesis [PMID 29118970]

4. activity of Ywhaz [mutant phenotype: PMID 29118970]
   part of: tube formation [PMID 29118970]

5. activity of Ywhaz [genetic interaction: PMID 29118970]
   is causally upstream of or within step 6 (angiogenesis) [genetic interaction: PMID 29118970]

6. angiogenesis
   input: Mir126b [PMID 29118970]

7. activity of Ywhaz [genetic interaction: PMID 29118970]
   is causally upstream of or within step 8 (tube formation) [genetic interaction: PMID 29118970]

8. tube formation
   input: Mir126b [PMID 29118970]

9. activity of Mir126b [genetic interaction: PMID 29118970]
   is causally upstream of or within step 10 (angiogenesis) [genetic interaction: PMID 29118970]

10. angiogenesis
   input: Ywhaz [PMID 29118970]

11. activity of Mir126b [genetic interaction: PMID 29118970]
   is causally upstream of or within step 12 (tube formation) [genetic interaction: PMID 29118970]

12. tube formation
   input: Ywhaz [PMID 29118970]

13. activity of Ywhaz [mutant phenotype: PMID 29118970]
   is causally upstream of or within ERK1 and ERK2 cascade [mutant phenotype: PMID 29118970]

14. activity of Ywhaz [mutant phenotype: PMID 29118970]
   is causally upstream of or within step 15 (RNA polymerase II transcription regulatory region sequence-specific DNA binding) [mutant phenotype: PMID 29118970] (loss of 14-3-3ζ led to reduced Erk1/2 phosphorylation resulting in attenuated binding of the transcription factor Ets2 on the miR-126 promoter which ultimately reduced expression of miR-126)

15. RNA polymerase II transcription regulatory region sequence-specific DNA binding
   loss of 14-3-3ζ led to reduced Erk1/2 phosphorylation resulting in attenuated binding of the transcription factor Ets2 on the miR-126 promoter which ultimately reduced expression of miR-126

Gene products: Mir126b, Ywhaz